Pathway: carnitine metabolism
Organism: Escherichia coli O17:K52:H18 (strain UMN026 / ExPEC)

Class: Amine and polyamine metabolism

Member: Crotonobetainyl-CoA reductase, gene caiA (ECUMN_0041), UniProt B7N7R4, EC 1.3.8.13
  4-(trimethylamino)butanoyl-CoA + oxidized [electron-transfer flavoprotein] + H(+) = crotonobetainyl-CoA + reduced [electron-transfer flavoprotein] [RHEA:51584]
  Cofactors: FAD
  Location: Cytoplasm
  Function: Catalyzes the reduction of crotonobetainyl-CoA to gamma-butyrobetainyl-CoA.
  Evidence for the pathway: by sequence model
Member: L-carnitine CoA-transferase, gene caiB (ECUMN_0040), UniProt B7N7R3, EC 2.8.3.21
  crotonobetainyl-CoA + (R)-carnitine = crotonobetaine + (R)-carnitinyl-CoA [RHEA:28526]
  4-(trimethylamino)butanoyl-CoA + (R)-carnitine = (R)-carnitinyl-CoA + 4-(trimethylamino)butanoate [RHEA:28418]
  Location: Cytoplasm
  Evidence for the pathway: by sequence model
Member: Crotonobetaine/carnitine--CoA ligase, gene caiC (ECUMN_0039), UniProt B7N7R2, EC 6.2.1.48
  4-(trimethylamino)butanoate + ATP + CoA = 4-(trimethylamino)butanoyl-CoA + AMP + diphosphate [RHEA:55960]
  crotonobetaine + ATP + CoA = crotonobetainyl-CoA + AMP + diphosphate [RHEA:30079]
  (R)-carnitine + ATP + CoA = (R)-carnitinyl-CoA + AMP + diphosphate [RHEA:28514]
  Evidence for the pathway: by sequence model
Member: Carnitine operon protein CaiE, gene caiE (ECUMN_0037), UniProt B7N7R0
  Function: Overproduction of CaiE stimulates the activity of CaiB and CaiD.
  Evidence for the pathway: by sequence model
Member: L-carnitine/gamma-butyrobetaine antiporter, gene caiT (ECUMN_0042), UniProt B7N7R5
  4-(trimethylamino)butanoate(in) + (R)-carnitine(out) = 4-(trimethylamino)butanoate(out) + (R)-carnitine(in) [RHEA:29427]
  Location: Cell inner membrane; Multi-pass membrane protein
  Function: Catalyzes the exchange of L-carnitine for gamma-butyrobetaine.
  Evidence for the pathway: by sequence model
Member: Protein FixA, gene fixA (ECUMN_0043), UniProt B7N7R6
  Function: Required for anaerobic carnitine reduction. May bring reductant to CaiA.
  Evidence for the pathway: by sequence model
Member: Protein FixB, gene fixB (ECUMN_0044), UniProt B7N7R7
  Function: Required for anaerobic carnitine reduction. May bring reductant to CaiA.
  Evidence for the pathway: by sequence model
